A KEGG ortholog group

Pathways:
- MAPK signaling pathway - yeast (map04011)

This ortholog is pheromone a factor receptor.
KEGG ortholog K04627
Symbol: STE3

Genes in model organisms:
- Saccharomyces cerevisiae (budding yeast): STE3
- Schizosaccharomyces pombe (fission yeast): map3
